UBE2G1 (ubiquitin-conjugating enzyme E2G 1)
Signalling relations curated in SPIKE. Organism: Homo sapiens.

Interacts with: PRKN (IP) [PMID 16189514]; UBE3A (IP) [PMID 16713569]; RBCK1 (Y2H) [PMID 19549727]